Type: synthetic organic, approved drug

Targets:
1. S1P1 receptor [S1PR1] (agonist, selective; pEC50 8.0; human; PMID 20446681)
2. S1P3 receptor [S1PR3] (agonist; pIC50 5.7; human; PMID 20446681)
3. S1P4 receptor [S1PR4] (agonist, partial agonist; pIC50 5.7; human; PMID 20446681)
4. S1P5 receptor [S1PR5] (agonist, partial agonist, selective; pIC50 6.8; human; PMID 20446681)

Ligand: ponesimod